# ETS domain-containing protein Elk-3 (SRF accessory protein 2)
KEGG ortholog K09430
Symbol: ELK3

[Functional classification]
- KEGG Orthology (KO) > Brite Hierarchies > Protein families: genetic information processing > Transcription factors
- Transcription factors > Eukaryotic type > Helix-turn-helix > Tryptophan clusters Ets-type

[Genes in model organisms]
- Homo sapiens (human): ELK3
- Mus musculus (house mouse): Elk3
- Rattus norvegicus (rat): Elk3
- Danio rerio (zebrafish): elk3

[References]
- Serchov T et al. Involvement of net and Hif1alpha in distinct yet intricately linked hypoxia-induced signaling pathways. J Biol Chem 285:21223-32 (2010) doi:10.1074/jbc.M110.121723
